Immune and Metabolic Alterations in Liver Fibrosis: A Disruption of Oxygen Homeostasis?
Immune and Metabolic Alterations in Liver Fibrosis: A Disruption of Oxygen Homeostasis?. Xinyu Li, et al. Front Mol Biosci. 2021;8:802251. PMC8850363, F1

HIF pathway applied in liver fibrosis. During the development of liver fibrosis, oxygen mediated metabolic reprogramming occurs in a variety of cells. Abnormal lipid metabolism and activation of HIF in hepatocytes mediate the fibrotic pathway and the activation of HSC cells. Besides, activated HSCs occur in intracellular metabolic reprogramming, and they also mediate the metabolic transformation of other parenchymal cells. (A) In hepatocytes, activated HIF-1α or HIF-2α stimulates upregulation of Cxcl12 through converting latent TGF-β to active TGF-β. Succinate accumulates in hepatocytes due to enhanced fatty acid oxidation, which stabilized and activated HIF-1α through impairing PHDs. Expression of Cxcl12 and HIF-1α is involved in activation of HSCs. (B) In LSECs, PROX1 inhibites HIF‐1α ubiquitination via a deubiquitinase called USP19. A possible loop shows that HIF-1α induces PPARγ expression as a hypoxic response, then overexpressed PPARγ will inhibit HIF-1α transcription hypoxia as a negative feedback. (C) In activated HSCs, HIF-1 upregulates the GLUT1 and PKM2 expression in exosomes. Then these exosomes are absorbed by KCs, LSECs, and quiescent HSCs, which enhanced glycolysis of these nonparenchymal cells. (D) High-fat diet and Apoe knockout are common modeling methods of NAFLD. HIF-1 is also involved in metabolic disorder in the development of NAFLD to liver fibrosis. In this process, cholesterol load increased mitochondrial dysfunction and iNOS levels, which promoted HIF-1 stabilization and transcriptional activity. Then, the abnormal activation of HIF-1 promoted the production of iNOS and formed a malignant loop for fibrosis. Furthermore, HIF-1 is also involved in the circadian locomotor-related metabolic disorders in NAFLD. In CLOCK deficiency, HIF1α binds to the Cd36 promoter, promoting CD36 expression and uptake of fatty acids in the liver. High fat feeding and AP knockout mice are common modeling methods of NAFLD.

Automatic matches of the figure's words to Homo sapiens gene names (unchecked): MICE, APOE, HIF1A, CXCL12, CLOCK, USP19
